RPN2 (ribophorin II)
Homo sapiens, PhosphoSitePlus regulatory sites

Protein type: EC 2.4.99.18; Glycan Metabolism - N-glycan biosynthesis; Membrane protein, integral; Membrane protein, multi-pass; Transferase
UniProt: P04844

Modified sites with a known effect (1):
- K322 ubiquitylation: SRATVLQkTSFTPVG | domain Ribophorin_II | function: protein degradation | process: carcinogenesis, inhibited; cell growth, inhibited | PMID 36168628
